Organism: Homo sapiens

Receptors in cell-cell communication lists:
ITPR1 (Inositol 1,4,5-trisphosphate-gated calcium channel ITPR1): listed by MEBOCOST; metabolite receptor
ITPR2 (Inositol 1,4,5-trisphosphate-gated calcium channel ITPR2): listed by MEBOCOST; metabolite receptor
ITPR3 (Inositol 1,4,5-trisphosphate-gated calcium channel ITPR3): listed by MEBOCOST; metabolite receptor

Ligand: myo-Inositol 1,4,5-trisphosphate